iHN637: Wood Ljungadhl Pathway
Organism: Clostridium ljungdahlii DSM 13528
8 reactions and 20 genes.

reaction | equation | compartment | EC | gene rule | PMID
Methylenetetrahydrofolate dehydrogenase (NADP) | 5,10-Methylenetetrahydrofolate + NADP+ ⇌ 5,10-Methenyltetrahydrofolate + NADPH | cytosol | 1.5.1.5 | CLJU_RS18530 | -
Methenyltetrahydrofolate cyclohydrolase | H2O + 5,10-Methenyltetrahydrofolate ⇌ 10-Formyltetrahydrofolate + H+ | cytosol | 3.5.4.9, 1.5.1.15 | CLJU_RS18530 or CLJU_RS18535 | -
Carbon monoxide dehydrogenase / acetyl-CoA synthase 2 | Carbon monoxide + Ferredoxin (oxidized form 4:2) + H2O → CO2 + Ferredoxin (reduced form 4:2) + 2 H+ | cytosol | - | CLJU_RS04480 and CLJU_RS04485 and CLJU_RS04490 | -
CODH/Acetyl-CoA synthase (Wood-Ljundahl) | CO2 + CoA + Ferredoxin (reduced form 4:2) + H+ + Methylcorrinoid iron sulfur protein → Acetyl-CoA + Corrinoid Iron sulfur protein + Ferredoxin (oxidized form 4:2) + H2O | cytosol | - | CLJU_RS18465 and CLJU_RS18480 and CLJU_RS18490 and CLJU_RS18500 and CLJU_RS18505 and CLJU_RS18510 and CLJU_RS18545 and CLJU_RS18550 | -
Methyltetrahydrofolate:corrinoid/iron-sulfur protein methyltransferase (MeTr) | 5-Methyltetrahydrofolate + Corrinoid Iron sulfur protein ⇌ Methylcorrinoid iron sulfur protein + 5,6,7,8-Tetrahydrofolate | cytosol | - | CLJU_RS18495 | -
Formate-tetrahydrofolate ligase | ATP + Formate + 5,6,7,8-Tetrahydrofolate → 10-Formyltetrahydrofolate + ADP + Phosphate | cytosol | 6.3.4.3 | CLJU_RS18540 | -
Formate Dehydrogenase(Ferredoxin dependent) | CO2 + Ferredoxin (reduced form 4:2) + H+ ⇌ Ferredoxin (oxidized form 4:2) + Formate | cytosol | - | CLJU_c20040 or CLJU_c06990 or CLJU_RS04405 | -
5,10-methylenetetrahydrofolate reductase (Ferredoxin) Electron bifurcating | Ferredoxin (oxidized form 4:2) + H+ + 5,10-Methylenetetrahydrofolate + 2 NADH ⇌ 5-Methyltetrahydrofolate + Ferredoxin (reduced form 4:2) + 2 NAD+ | cytosol | - | CLJU_RS18520 and CLJU_RS18525 | -

Genes: CLJU_RS04480, CLJU_RS04485, CLJU_RS04490, CLJU_RS18465, CLJU_RS18480, CLJU_RS18490, CLJU_RS18500, CLJU_RS18505, CLJU_RS18510, CLJU_RS18545, CLJU_RS18550, CLJU_c20040, CLJU_c06990, CLJU_RS04405, CLJU_RS18540, CLJU_RS18495, CLJU_RS18530, CLJU_RS18535, CLJU_RS18520, CLJU_RS18525